Pathway: gluconeogenesis
Organism: Bacillus cereus

Class: Carbohydrate biosynthesis

Member: Triosephosphate isomerase, gene tpiA, UniProt Q4MQ55, EC 5.3.1.1
  D-glyceraldehyde 3-phosphate = dihydroxyacetone phosphate [RHEA:18585]
  Location: Cytoplasm
  Evidence for the pathway: by sequence model
